Pathway: dimethylallyl diphosphate biosynthesis
Organism: Bacillus cereus (strain B4264)

Class: Isoprenoid biosynthesis

Sub-pathway: dimethylallyl diphosphate from (2E)-4-hydroxy-3-methylbutenyl diphosphate
Step 1 of 1: 4-hydroxy-3-methylbut-2-enyl diphosphate reductase, gene ispH (BCB4264_A4405), UniProt B7HCR2, EC 1.17.7.4
  isopentenyl diphosphate + 2 oxidized [2Fe-2S]-[ferredoxin] + H2O = (2E)-4-hydroxy-3-methylbut-2-enyl diphosphate + 2 reduced [2Fe-2S]-[ferredoxin] + 2 H(+) [RHEA:24488]
  dimethylallyl diphosphate + 2 oxidized [2Fe-2S]-[ferredoxin] + H2O = (2E)-4-hydroxy-3-methylbut-2-enyl diphosphate + 2 reduced [2Fe-2S]-[ferredoxin] + 2 H(+) [RHEA:24825]
  Cofactors: [4Fe-4S] cluster
  Evidence for the pathway: by sequence model
